Cellular mechanisms of BBR in reverting dysfunction in NAFLD
Update on Berberine in Nonalcoholic Fatty Liver Disease. Yang Liu, et al. Evid Based Complement Alternat Med. 2013;2013:308134. PMC3703418, F2

Cellular mechanisms of BBR in reverting dysfunction in NAFLD. Nutrient stress induced a series of alterations in the liver, including mitochondrial dysfunction, ER stress, proinflammatory cytokines and endotoxin elevation, and decreased VLDL secretion. BBR is partitioned toward several pathways in protecting fatty liver. (1) BBR phosphorylates α subunit of AMPK through regulating AMP/ATP ratio, and activation of AMPK can inhibit SREBPs to suppress de novo lipogenesis, increasing PPARα expression to enhance fatty acid oxidation in the liver. (2) BBR improves insulin sensitivity by normalize insulin signaling pathway, and BBR reduces pro-inflammatory cytokines production, counteracting ER stress, thus leading to the reviving of insulin signaling transduction. (3) BBR blocks intestinal endotoxin into liver, endotoxin is a major risk factor for NAFLD progression, BBR may mediate gut environment and reduce epithelial gut permeability, which are subsequently avoid the endotoxemia into circulation; (4) BBR promote VLDL secretion by increase ApoB assembly. Additionally, the extrahepatic role of BBR that mediates fatty acid, hormones, and cytokines entering liver also contributes to the lipid-lowering effects of BBR.

Automatic matches of the figure's words to Homo sapiens gene names (unchecked): IL6, INSR, PPARA
Automatic matches of the figure's words to Mus musculus gene names (unchecked): Il6, fa, Insr, Ppara
